Pathway figure: Segmentation clock oscillator
Paper: Signaling Mechanisms Controlling Cell Fate and Embryonic Patterning. Norbert Perrimon, et al. Cold Spring Harb Perspect Biol. 2012 Aug;4(8):a005975. PMC3405863, Figure 5
Text mining of the figure suggests these Homo sapiens genes: DLL1, LRP6, APC, CTNNB1, LFNG, DUSP6, HES1, HES7, HES5, HEY, HEY1, DKK1, NRARP, GRB2, FRS2

Caption: The segmentation clock oscillator. (A) Evidence of an oscillator underlying vertebrate segmentation comes from the transcriptional expression of the hairy1 gene (dark green) in periodic waves in the presomitic mesoderm (PSM). These waves are associated with the timely formation of pairs of somites that are added sequentially. Experiments in zebrafish have shown that a remarkable property among neighboring PSM cells is that they undergo synchronized gene-expression oscillations (as shown in boxed area), which are coordinated by the Notch signaling pathway. (B) The FGF, Notch, and Wnt signaling pathways underlie the mouse oscillator. Cyclic genes belonging to the FGF (left) and Notch (middle) pathways oscillate in opposite phase to cyclic genes of the Wnt pathway (right). Several feedback loops are indicated. These are involved in reinforcing activity or shutting down a pathway. Some instances of pathway crosstalk have also been observed. APC, adenomatous polyposis coli; DACT1, dapper homolog 1; DKK1, dickkopf homolog 1; FGFR, fibroblast growth factor receptor; Grb2, growth factor receptor bound protein; Dll1, Delta-like 1; DSH, dishevelled; DUSP6, dual specificity phosphatase 6; ERK, mitogen-activated protein kinase 1; GSK3, glycogen synthase kinase 3; HES, hairy enhancer of split-related; LFng, lunatic fringe; LPR6, low-density lipoprotein receptor-related protein 6; MEK, mitogen-activated protein kinase 1; NICD, Notch intracellular domain; NKD1, naked cuticle 1 homolog; Nrarp, Notch-regulated ankyrin repeat protein; SHP2, Src homology region 2-containing protein tyrosine phosphatase 2; SOS, son of sevenless.
